Organism: Escherichia coli K-12 MG1655
EC: 3.1.1.61, 3.5.1.44
Location: Cytoplasm
General function: Involved in two-component response regulator activity
Specific function: Involved in the modulation of the chemotaxis system; catalyzes the demethylation of specific methylglutamate residues introduced into the chemoreceptors (methyl-accepting chemotaxis proteins) by CheR

## Reactions
Protein glutamate methyl ester + Water <=> Protein glutamate + Methanol
Protein L-glutamate O(5)-methyl ester + Water => protein L-glutamate + Methanol

## Metabolites
Methanol; Water

## Gene Ontology
Component: cell part; cytoplasm; intracellular part
Function: carboxylesterase activity; catalytic activity; hydrolase activity; hydrolase activity, acting on ester bonds; molecular transducer activity; protein methylesterase activity; protein-glutamate methylesterase activity; signal transducer activity; two-component response regulator activity
Process: biological regulation; chemotaxis; regulation of biological process; regulation of gene expression; regulation of macromolecule metabolic process; regulation of metabolic process; regulation of transcription; regulation of transcription, DNA-dependent; response to chemical stimulus; response to stimulus; signal transmission; signaling process; two-component signal transduction system (phosphorelay)

## References
PMID 9278503, PMID 16738553, PMID 3280143, PMID 9097040, PMID 3510184

Protein: Chemotaxis response regulator protein-glutamate methylesterase (cheB, b1883, UniProt P07330)